MNXR188904: Betaine lipid synthase (trimethylase) (16:0/18:1(11Z))

Reaction: 3 S-adenosyl-L-homocysteine (MNXM1102167) + Diacylglyceryl-N,N,N-trimethylhomoserine (16:0/18:1(11Z)) (MNXM147080) = 3 S-adenosyl-L-methionine (MNXM1363767) + Diacylglycerolhomoserine (16:0/18:1(11Z)) (MNXM148217)
Not balanced or not checked.

The same reaction in each source database:
- BiGG TM16018111Z (Betaine lipid synthase (trimethylase) (16:0/18:1(11Z))): 3 S-Adenosyl-L-homocysteine + 3 H+ + Diacylglyceryl-N,N,N-trimethylhomoserine (16:0/18:1(11Z)) = 3 S-Adenosyl-L-methionine + Diacylglycerolhomoserine (16:0/18:1(11Z))
- ModelSEED rxn35135 (betaine lipid synthase (trimethylase) (16:0/18:1(11Z)); R_TM16018111Z): 3 S-Adenosyl-L-methionine + diacylglycerolhomoserine (16:0/18:1(11Z)) = 3 S-Adenosyl-homocysteine + 3 H+ + diacylglyceryl-N,N,N-trimethylhomoserine (16:0/18:1(11Z))
